PDE6A: pathway-derived functional interactions
Reactome functional interaction network. Organism: Homo sapiens.

PDE6A acts on [activation] CNGA1, CNGB1.
PDE6A is acted on by [activation] GNB5, RGS9, RGS9BP.
PDE6A is acted on by [expression control] STAT3.
PDE6A is functionally linked, without direction, to [activation, inhibition, same complex, same reaction, shared input] GNAT1.
PDE6A is functionally linked, without direction, to [same complex, same reaction, shared input] PDE6G.
PDE6A is functionally linked, without direction, to [same complex, shared input] GNAT2.
PDE6A is functionally linked, without direction, to [same complex] PDE6B.